Reaction: Phenanthroviridone aglycon <-> Jadomycin B (SABIO-RK)
Pathways: Biosynthesis of secondary metabolites; Biosynthesis of type II polyketide products
KEGG Reaction: R06670